# inosine kinase
KEGG ortholog K00892
Symbol: gsk
EC: 2.7.1.73

[Reactions catalysed]
* ATP + Inosine <=> ADP + IMP (R01131)
* ATP + Guanosine <=> ADP + GMP (R01228)

[Pathways]
* Purine metabolism (map00230)
* Metabolic pathways (map01100)
* Nucleotide metabolism (map01232)

[Functional classification]
* Enzymes > 2. Transferases > 2.7  Transferring phosphorus-containing groups > 2.7.1  Phosphotransferases with an alcohol group as acceptor > 2.7.1.73  inosine kinase

[Genes in model organisms]
* Escherichia coli K-12 MG1655: gsk

[Cross-references]
* COG: COG0524
* GO: 0008906

[References]
* Harlow KW et al. Cloning and characterization of the gsk gene encoding guanosine kinase of Escherichia coli. J Bacteriol 177:2236-40 (1995) PMID:7721718
